Automatic matches of the figure's words to Homo sapiens gene names (unchecked): ACE2, ATR, ANTXR1, MMAB, SERPINA2, NKRF, NFKB1

Caption: Brief graphical summary of the literature. SARS-CoV-2 and OP co-exposure disrupts RAS which is characterized by down-regulation of ACE-2, up-regulation of ANG II, and hyperactive ANG/AT1R signaling pathway. Redox homeostasis is altered by down-regulation of Nrf mediated antioxidant signaling, induction of NOX assembly, and excessive production of ROS. Proinflammatory cytokine levels are amplified by viral and chemical exposure via induction of NF-kB mediated signaling cascade. All these alterations at sub-cellular moiety lead to cardiovascular issues.
Paper: Synergistic action of organophosphates and COVID-19 on inflammation, oxidative stress, and renin-angiotensin system can amplify the risk of cardiovascular maladies. Prem Rajak, et al. Toxicol Appl Pharmacol. 2022 Oct 12 ;456:116267-116267. PMC9554205, F4
Pathway figure: Synergistic action of organophosphates and COVID-19 on inflammation, oxidative stress, and renin-angiotensin system can amplify the risk of cardiovascular maladies
